Fumaric Acid Production in Saccharomyces cerevisiae by In Silico Aided Metabolic Engineering
Fumaric Acid Production in Saccharomyces cerevisiae by In Silico Aided Metabolic Engineering. Guoqiang Xu, et al. PLoS One. 2012;7(12):e52086. PMC3530589, F1

a/b, “a” represent the flux of parent strain, “b” represent the flux of the mutant strain FMME-002ΔFUM1. Fluxes are shown relative to a glucose uptake rate of 100.
